Coagulation factor Va (Coagulation factor V, F5, UniProt P12259)

Organism: Homo sapiens

Function:
Central regulator of hemostasis. It serves as a critical cofactor for the prothrombinase activity of factor Xa that results in the activation of prothrombin to thrombin

Reactions it takes part in:
Coagulation factor V => Coagulation factor Va; catalysed by Thrombin